Regulator: CSNK2B (casein kinase 2 beta)
Species: Homo sapiens
Database: CollecTRI2
Regulator class: candidate transcription cofactor
Content: signed links from curated resources and from text mining of abstracts (ExTRI2); counts in brackets are statements of an increase or a decrease

Activated targets (31):
- AFAP1 (actin filament associated protein 1): ExTRI2; PMID 37094077
- AHR (aryl hydrocarbon receptor): ExTRI2 (2 up, 0 down); PMID 18089804
- AKT1 (AKT serine/threonine kinase 1): ExTRI2 (2 up, 0 down); PMID 17553997
- ATF6 (activating transcription factor 6): ExTRI2 (2 up, 0 down); PMID 32673694
- BECN1 (beclin 1): ExTRI2; PMID 33013272
- CCK (cholecystokinin): ExTRI2; PMID 37862216
- CCND1 (cyclin D1): ExTRI2; PMID 19056846
- CDC25A (cell division cycle 25A): ExTRI2; PMID 17912454
- CDK1 (cyclin dependent kinase 1): ExTRI2 (2 up, 0 down); PMID 20372791, 18560763
- CHAT (choline O-acetyltransferase): ExTRI2; PMID 37862216
- CLTC (clathrin heavy chain): ExTRI2; PMID 26771574
- CRYBB2 (crystallin beta B2): ExTRI2; PMID 37862216
- CSNK2A2 (casein kinase 2 alpha 2): ExTRI2 (2 up, 1 down); PMID 19361447, 12704797, 19796713, 18622690
- CXCL1 (C-X-C motif chemokine ligand 1): ExTRI2 (2 up, 0 down); PMID 32673694
- CXCL8 (C-X-C motif chemokine ligand 8): ExTRI2; PMID 26463037
- GRIA1 (glutamate ionotropic receptor AMPA type subunit 1): ExTRI2; PMID 24712994
- HMOX1 (heme oxygenase 1): ExTRI2; PMID 30159756
- HSP90B1 (heat shock protein 90 beta family member 1): ExTRI2; PMID 32673694, 10767412, 9244377
- HSPA5 (heat shock protein family A (Hsp70) member 5): ExTRI2; PMID 32673694
- INSR (insulin receptor): ExTRI2; PMID 8930123
- KCNN4 (potassium calcium-activated channel subfamily N member 4): ExTRI2; PMID 26095682
- KCNQ2 (potassium voltage-gated channel subfamily Q member 2): ExTRI2 (2 up, 0 down); PMID 24627475
- PRPH (peripherin): ExTRI2; PMID 37862216
- SCN1B (sodium voltage-gated channel beta subunit 1): ExTRI2; PMID 37862216
- SLC5A7 (solute carrier family 5 member 7): ExTRI2; PMID 37862216
- SMO (smoothened, frizzled class receptor): ExTRI2; PMID 20876583
- SNAI2 (snail family transcriptional repressor 2): ExTRI2 (2 up, 0 down); PMID 18089804
- SNCA (synuclein alpha): ExTRI2 (2 up, 0 down); PMID 30797969
- TFAP2A (transcription factor AP-2 alpha): ExTRI2; PMID 21777522
- TNF (tumor necrosis factor): ExTRI2 (3 up, 0 down); PMID 32673694
- TSGA10IP (testis specific 10 interacting protein): ExTRI2; PMID 37862216

Repressed targets (14):
- HEPHL1 (hephaestin like 1): ExTRI2; PMID 31341047
- ACTA1 (actin alpha 1, skeletal muscle): ExTRI2 (0 up, 2 down); PMID 25486430
- KCNJ2 (potassium inwardly rectifying channel subfamily J member 2): ExTRI2 (1 up, 3 down); PMID 26095682
- GRIN2B (glutamate ionotropic receptor NMDA type subunit 2B): ExTRI2 (0 up, 2 down); PMID 35928572, 33348808
- SNAI1 (snail family transcriptional repressor 1): ExTRI2 (0 up, 2 down); PMID 36404440, 29464030
- VIM (vimentin): ExTRI2 (0 up, 2 down); PMID 25486430, 29464030
- INS (insulin): ExTRI2; PMID 32630015
- CDH1 (cadherin 1): ExTRI2 (1 up, 1 down); PMID 25486430, 29464030
- CLDN18 (claudin 18): ExTRI2; PMID 36969056
- GPX1 (glutathione peroxidase 1): ExTRI2; PMID 37237886
- TGFB2 (transforming growth factor beta 2): ExTRI2; PMID 21755461
- FADD (Fas associated via death domain): ExTRI2; PMID 26253696
- SGK1 (serum/glucocorticoid regulated kinase 1): ExTRI2 (0 up, 2 down); PMID 17553997
- TP53 (tumor protein p53): ExTRI2 (1 up, 1 down); PMID 30271323

Targets with no sign in the literature, given a positive sign by the database's default rules (26):
- ADORA2A (adenosine A2a receptor): ExTRI2; PMID 33415682
- ARAF (A-Raf proto-oncogene, serine/threonine kinase): ExTRI2; PMID 15951851
- CACNA1A (calcium voltage-gated channel subunit alpha1 A): ExTRI2; PMID 32630015
- CACNA1I (calcium voltage-gated channel subunit alpha1 I): ExTRI2; PMID 32630015
- CALR (calreticulin): ExTRI2; PMID 10094397
- CDKN1B (cyclin dependent kinase inhibitor 1B): ExTRI2; PMID 15034923
- CREB1 (cAMP responsive element binding protein 1): ExTRI2; PMID 33348808
- CSNK1A1 (casein kinase 1 alpha 1): ExTRI2; PMID 18622690
- CSNK2A1 (casein kinase 2 alpha 1): ExTRI2; PMID 21944249
- CTNNA1 (catenin alpha 1): ExTRI2; PMID 27782092
- DCTN6 (dynactin subunit 6): ExTRI2; PMID 15034923
- DLG4 (discs large MAGUK scaffold protein 4): ExTRI2; PMID 15325264
- HNRNPA2B1 (heterogeneous nuclear ribonucleoprotein A2/B1): ExTRI2; PMID 10381337
- IBSP (integrin binding sialoprotein): ExTRI2; PMID 20377527
- ISG20L2 (interferon stimulated exonuclease gene 20 like 2): ExTRI2; PMID 11517287
- KIF5C (kinesin family member 5C): ExTRI2; PMID 18682247
- MYBPH (myosin binding protein H): ExTRI2; PMID 9868543
- PAWR (pro-apoptotic WT1 regulator): ExTRI2; PMID 24457960
- RGS19 (regulator of G protein signaling 19): ExTRI2; PMID 10760275
- RIC8A (RIC8 guanine nucleotide exchange factor A): ExTRI2; PMID 29844055
- SHMT1 (serine hydroxymethyltransferase 1): ExTRI2; PMID 10549165
- SLC9A3 (solute carrier family 9 member A3): ExTRI2; PMID 20015946
- SLITRK1 (SLIT and NTRK like family member 1): ExTRI2; PMID 19640509
- STX1A (syntaxin 1A): ExTRI2; PMID 34948351
- SYP (synaptophysin): ExTRI2; PMID 17266930
- TRPM3 (transient receptor potential cation channel subfamily M member 3): ExTRI2; PMID 34884938
